Pathway figure: Mechanisms underlying T cell ageing
Paper: Mechanisms underlying T cell ageing. Jörg J. Goronzy, et al. Nat Rev Immunol. ;19(9):573-583. PMC7584388, F5
Candidate Homo sapiens genes, from OCR of the figure and alias matching: ZAP70, CD28, LAT, MTOR, GATA4, CGAS, TAB1

Caption: Effector T cells generated during normal immune responses, terminally differentiated T effector memory CD45RA cells (TEMRA cells), which are mostly responsive to latent viruses, and senescent T cells are all characterized by their excessive production of pro-inflammatory mediators. However, the signalling and transcriptional control mechanisms in the different cell states differ. For effector T cells, ligation of T cell receptor (TCR) and CD28 induces a signalling cascade that activates the mammalian target of rapamycin complex 1 (mTORC1) pathway as well as several transcriptional activators. For TEMRA cells, sestrins provide a scaffold for broad mitogen-activated protein kinase (MAPK) activation, in particular activation of p38 MAPK by the AMPK–TAB1 complex, whilemTORC1 is inhibited. For senescent T cells, DNA damage and cellular stress activate signalling pathways, with nuclear factor-κB (NF-κB), p38, C/EBPβ and mTORC1 playing critical roles in regulating the senescence associated secretory phenotype (SASP).
